bergamotene biosynthesis I

Organisms with evidence: Zea mays, Lavandula angustifolia, Zea mays
Source: PlantCyc 17.0

Reaction steps:
1. (2E,6E)-farnesyl pyrophosphate => (-)-exo-α-bergamotene + pyrophosphate (EC 4.2.3.81; RXN-8621)
   enzyme: santalene synthase [Santalum austrocaledonicum], encoded by SSy; evidence: PMID 21454632. Note: A cDNA clone was isolated from Santalum austrocaledonicum xylem EST library. The cDNA was recombinantly expressed in E.coli and the expressed protein was biochemically characterized. The gene named SauSSy encoded a terpene synthase which is orthologous to santalene synthase of Santalum album. The enzyme converts (2E,6E)-farnesyl diphosphate to (+)-α-santalene, (-)-β-santalene, (-)-exo-α-bergamotene and (S)-β-bisabolene.
   enzyme: santalene synthase [Santalum album], encoded by SSy; evidence: PMID 21454632. Note: A cDNA clone was isolated from Santalum album xylem EST library. The cDNA encodes for a terpene synthase (TPS).It encoded a 569 amino acid protein with 56% identity to a previously isolated TPS. The recombinant protein was characterized for biochemical properties. The enzyme was incubated with 10 mM Mg2, it converted (2E,6E)-farnesyl diphosphate into (+)-α-santalene, (-)-β-santalene, (-)-exo-α-bergamotene and (S)-β-bisabolene, as well as traces of α- and β-farnesene. SaSSy is uniquely able to accommodate both transoid and cisoid isomers of FPP.
   enzyme: (E)-α-bergamotene synthase [Zea mays], encoded by TPS10; evidence: PMID 16418295. Note: A gene with sequence similarities with terpene synthases from other species was isolated from a maize ESTs library. The gene was introduced into Arabidopsis thaliana (which does not normally release volatile terpenes at the rosette stage) for analysis of mixture of sesquiterpenes produced by the gene product. The enzyme encoded by the maize TPS10 was thereby shown to produce (in decreasing quantities): (E)-β-farnesene, (-)-endo-α-bergamotene, β-sesquiphellandrene, (S)-β-bisabolene, α-zingiberene and sesquisabinene. The gene was also heterologously expressed in Escherichia coli, where it was shown to produce the same mixture of sesquiterpenes.
   enzyme: trans-α-bergamotene synthase [Lavandula angustifolia], encoded by LaBERS; evidence: PMID 17662687. Note: A cDNA clone was isolated from Lavandula angustifolia leaves and flowers. The cDNA encoded an enzyme that catalyzed the conversion of (2E,6E)-farnesyl pyrophosphate to trans (-)-endo-α-bergamotene. This represents the first reported trans-α-bergamotene synthase
   enzyme: santalene and bergamontene synthase [Solanum habrochaites], encoded by SBS; evidence: PMID 19155349. Note: A cDNA clone was isolated from wild tomato Solanum habrochaites and the expressed in E.coli the recombinant protein was purified. The expressed protein was shown to be a terpene synthase acting specifically on (2Z,6Z)-farnesyl pyrophosphate to produce three major terpenes (-)-endo-α-bergamotene (+)-endo-β-bergamotene and santalene.

Genes (4): SSy, TPS10, LaBERS, SBS

Identifier: PWY-6243
Pathway class: Bergamotene Biosynthesis
Linked pathways: (2E,6E)-farnesyl pyrophosphate -> trans, trans-farnesyl pyrophosphate biosynthesis
Expected taxonomic range: Viridiplantae
References: PMID 16418295, 17662687, 17829213

Summary:
General Background The term "indirect defense" is used to describe a defense mechanism used by certain plants, in which herbivore damage induces the emission of volatile organic compounds that attract natural enemies of the herbivores [PMID 7753779, 11251117]. One of the plants that employ indirect defense is maize. After herbivory by lepidopteran larvae, maize releases a mixture of volatiles that is highly attractive to females of various parasitic wasp species including the braconid wasp Cotesia marginiventris [PMID 17829213]. The volatile oil mixture is complex, and contains a large number of mono- and sesquiterpenes, lipoxygenase pathway products, and indole. However, herbivore attack on the inbred line B73 induces a group of volatiles that includes only (E)-β-farnesene, (-)-exo-α-bergamotene, and seven additional sesquiterpene hydrocarbons in a fixed relative proportion [PMID 16418295]. Bergamotenes are sesquiterpenoids that are components of volatile oils from a number of plants. They function as insect repellents in some plants, although they may also function as attractants for certain organisms. There are several isomers of bergamotene, including (-)-endo-α-bergamotene, (+)-endo-β-bergamotene, (-)-exo-α-bergamotene and (+)-exo-beta-bergamotene. About This Pathway TPS10, a gene similar to terpene synthases, was isolated from a maize ESTs library [PMID 16418295] and shown to be responsible for the synthesis of the comnpounds in the volatile oil mixture. The gene was introduced into Arabidopsis thaliana for analysis of the mixture of sesquiterpenes produced by it's product, and the recombinant enzyme was shown to utilize (2E,6E)-farnesyl pyrophosphate and produce mainly (E)-β-farnesene and (-)-exo-α-bergamotene [PMID 16418295]. Another gene encoding a sesquiterpene synthase, LaBERS, was cloned from lavender (Lavandula angustifolia) leaves and flowers. The enzyme transformed farnesyl diphosphate mainly to (-)-exo-α-bergamotene (74% of all products), and represented the first reported trans-α-bergamotene synthase [PMID 17662687]. A hexane extract from flowers of Lavandula angustifolia confirmed the presence of (-)-exo-α-bergamotene.
